perfluorodecalin
Homo sapiens, Comparative Toxicogenomics Database, MeSH C008805

Interactions in context:
- perfluorodecalin inhibits the reaction [SLC22A2 protein results in increased uptake of 4-(4-dimethylaminostyryl)-1-methylpyridinium] (PMID 21599003)
